Glycolysis in Antirrhinum majus (Garden snapdragon)

Class: Carbohydrate degradation

Sub-pathway: pyruvate from D-glyceraldehyde 3-phosphate
Step 1 of 5: Glyceraldehyde-3-phosphate dehydrogenase, cytosolic, gene GAPC, UniProt P25861, EC 1.2.1.12
  D-glyceraldehyde 3-phosphate + phosphate + NAD(+) = (2R)-3-phospho-glyceroyl phosphate + NADH + H(+) [RHEA:10300]
  Location: Cytoplasm
  Function: Key enzyme in glycolysis that catalyzes the first step of the pathway by converting D-glyceraldehyde 3-phosphate (G3P) into 3-phospho-D-glyceroyl phosphate. Essential for the maintenance of cellular ATP levels and carbohydrate metabolism (By similarity).
